Curated chemical-gene interactions, Comparative Toxicogenomics Database
Organism: Rattus norvegicus

Interactions in context:
- [Alendronate results in decreased activity of PON1 protein] which results in decreased metabolism of the compound (PMID 27387541)
- [Clodronic Acid results in decreased activity of PON1 protein] which results in decreased metabolism of the compound (PMID 27387541)
- [Ibandronic Acid results in decreased activity of PON1 protein] which results in decreased metabolism of the compound (PMID 27387541)
- [Pamidronate results in decreased activity of PON1 protein] which results in decreased metabolism of the compound (PMID 27387541)
- PON1 protein results in increased hydrolysis of the compound (PMID 22414384)
- [Risedronic Acid results in increased activity of PON1 protein] which results in increased metabolism of the compound (PMID 27387541)
- [Zoledronic Acid results in increased activity of PON1 protein] which results in increased metabolism of the compound (PMID 27387541)

Compound: phenyl acetate (MeSH C570634)
